Relations of Homo sapiens N-acyl-L-aspartate(2-) in HumanCyc, through Pathway Commons
The pairs below are inferred automatically from reactions and complexes. Any citations are for those, not for the pair itself.

N-acyl-L-aspartate(2-) is used to produce L-aspartate(1-); carboxylic acid anion.